Azacitidine
organism not stated, Comparative Toxicogenomics Database, MeSH D001374

Effects on cell and tissue processes:
- Azacitidine inhibits the reaction [Caffeine results in increased cell death], in Embryonic Structures, Mesoderm (PMID 2467392)
- Azacitidine inhibits the reaction [Caffeine results in increased cell death], in Embryonic Structures, Ectoderm (PMID 2467392)
- Azacitidine results in increased cell death, in Limb Buds (PMID 2467392)
- Caffeine promotes the reaction [Azacitidine results in increased cell death], in Limb Buds (PMID 2467392)
- Azacitidine promotes the reaction [Amsacrine results in increased nucleic acid phosphodiester bond hydrolysis] (PMID 2427489)
